# Truncated sodium iodide symporter (UniProt B2CSJ0, BMDBP02003)

Organism: Bos taurus
Type: enzyme
General function: Involved in sodium:iodide symporter activity

## Associated metabolites
Sodium; Iodide